Sos2: innate immunity interactions
Curated in InnateDB. Organism: Mus musculus.

- Stat4 interacts with Sos2 (transcriptional regulation; Sos2 dna). chromatin immunoprecipitation array, CD4-positive helper T cell, PMID 19710469